Relations of Homo sapiens NT5E in Comparative Toxicogenomics Database, through Pathway Commons
This database curates links between chemicals and genes. Its gene-to-gene pairs are inferred by rule, often only because both genes are linked to the same chemical, so the cited papers may not show a direct effect.

NT5E has its expression controlled by EGF [PMID 24758408]; HIF1A [PMID 12370277, 27899277]; NOG [PMID 27188386]; PPARA [PMID 19710929]; TGFB1 [PMID 30165855].
NT5E has its state changed by AQP7 [PMID 11972053, 32406909]; AQP9 [PMID 11972053, 19341753, 32406909]; AS3MT [PMID 28537708, 32406909]; CTSL [PMID 23968587, 32406909]; GSTO1 [PMID 16930657, 32406909]; PNP [PMID 12928150, 19248796, 32406909]; SLCO1B1 [PMID 16479312, 32406909].
NT5E is affected by (-)-demecolcine [PMID 23649840]; 1-nitropyrene [PMID 19041380]; 17beta-estradiol [PMID 20823114, 24758408, 25321415, 30165855, 31614463]; 2,3,7,8-tetrachlorodibenzodioxine [PMID 20106945, 21354282, 21632981, 22298810, 22574217, 26377647 and 3 more]; 2-palmitoylglycerol [PMID 37199045]; 3,3',5,5'-tetrabromobisphenol A [PMID 31675489]; 3,4-dichloroaniline [PMID 24172598]; 5-aza-2'-deoxycytidine [PMID 16367923]; 5-azacytidine [PMID 20823114]; 5-fluorouracil [PMID 24737281]; ADP [PMID 18404487]; Arsenic [PMID 32525701]; Arsenic Trioxide [PMID 22521957]; BKM120 [PMID 36139627]; Bisphenol B [PMID 34186270]; Copper [PMID 24690739]; Enterolactone [PMID 19167446]; N(alpha)-methyl-L-tryptophan [PMID 31054353]; Rosiglitazone [PMID 25572481]; S-(1,2-dichlorovinyl)-L-cysteine [PMID 35811015]; Tenofovir [PMID 24205323]; Vincristine [PMID 23649840]; all-trans-retinoic acid [PMID 23830798]; alvespimycin [PMID 27899277]; aripiprazole [PMID 31476115].
NT5E is affected by aristolochic acid A [PMID 33212167]; arsenite(3-) [PMID 32406909]; benzo[a]pyrene [PMID 27901495, 32234424]; beta-naphthoflavone [PMID 32858204]; bis(2-ethylhexyl) phthalate [PMID 31163220]; bisphenol A [PMID 22576693, 25181051, 30248606, 31675489, 32145629, 32156529 and 1 more]; bisphenol F [PMID 34186270]; bortezomib [PMID 20977926]; bucladesine [PMID 20823114]; cadmium dichloride [PMID 26314618]; cannabidiol [PMID 27932991]; chloropicrin [PMID 26352163, 28476498]; cobalt dichloride [PMID 17553155, 19376846, 24386269, 27590504, 27899277]; coumestrol [PMID 19167446]; crocidolite asbestos [PMID 18687144]; cyclosporin A [PMID 20106945, 21632981, 25562108]; deguelin [PMID 27899277]; dicrotophos [PMID 28302478]; dioxygen [PMID 20880076, 23437309, 27899277]; disulfiram [PMID 24690739]; diuron [PMID 24172598]; dorsomorphin [PMID 27188386]; doxorubicin [PMID 29803840]; ethyl methanesulfonate [PMID 23649840]; formaldehyde [PMID 23649840, 28937961].
NT5E is affected by genistein [PMID 26865667, 32186404]; indometacin [PMID 17568578]; ivermectin [PMID 32959892]; lipopolysaccharide [PMID 35811015]; medroxyprogesterone acetate [PMID 20823114, 20843944]; mercury dibromide [PMID 27188386]; methylarsonous acid [PMID 23487506]; methylisothiazolinone [PMID 31629900]; nickel atom [PMID 24768652, 25583101]; ozone [PMID 31476115]; paracetamol [PMID 21420995, 22230336]; perfluorononanoic acid [PMID 32588087]; phenylmercury acetate [PMID 26272509, 27188386]; pirinixic acid [PMID 19710929]; poly(ethylene glycol) [PMID 24888373]; potassium chromate [PMID 22714537]; progesterone [PMID 20864642]; quercetin [PMID 17643826, 21632981, 25862958]; sotorasib [PMID 36139627]; temozolomide [PMID 31758290]; trametinib [PMID 36139627]; trichostatin A [PMID 24935251]; tris(2-butoxyethyl) phosphate [PMID 29024780]; uranium atom [PMID 15672453]; valproic acid [PMID 23179753, 24935251, 29154799].
NT5E is affected by withaferin A [PMID 33665778].
NT5E is in a complex with G3BP1.